B9 domain-containing protein 2
KEGG ortholog K16745
Symbol: B9D2

## Diseases
- Meckel syndrome (H00261)
- Joubert syndrome and related disorders (H00530)

## Functional classification
- KEGG Orthology (KO) > Brite Hierarchies > Protein families: signaling and cellular processes > Cilium and associated proteins
- Cilium and associated proteins > Primary cilia and associated proteins > MKS complex

## Genes in model organisms
- Homo sapiens (human): B9D2
- Mus musculus (house mouse): B9d2
- Drosophila melanogaster (fruit fly): B9d2
- Caenorhabditis elegans (nematode): mksr-2
- Rattus norvegicus (rat): B9d2
- Danio rerio (zebrafish): b9d2

## Cross-references
- GO: 0036038

## References
- Bialas NJ et al. Functional interactions between the ciliopathy-associated Meckel syndrome 1 (MKS1) protein and two novel MKS1-related (MKSR) proteins. J Cell Sci 122:611-24 (2009) doi:10.1242/jcs.028621
- Town T et al. The stumpy gene is required for mammalian ciliogenesis. Proc Natl Acad Sci U S A 105:2853-8 (2008) doi:10.1073/pnas.0712385105
